Nt5c3 (MGI:MGI:1927186)
Organism: Mus musculus
Type: Gene Ontology causal activity model

Annotated activities:
- Nt5c3 has 5'-nucleotidase activity [PMID 11180800]
Other statements:
- Nt5c3 (located in mitochondrion) [PMID 18614015]